Automatic matches of the figure's words to Homo sapiens gene names (unchecked): ANP32A, ANP32B, RANBP3, ELAVL1, RAN

Caption: Graphical summaries. ELAVL1 recognizes the HBV RNAs AUUUA element and promotes their nuclear export via the CRM1 pathway. The addition of RANBP3 stabilizes the ELAVL1-HBV RNA-CRM1 nuclear export complex and recruits RAN-GTP to provide directionality and energy for the nuclear export of HBV RNAs
Paper: RANBP3 and RAN orchestrate CRM1-mediated nuclear export of hepatitis B virus RNAs. Mengfei Wang, et al. J Virol. 2026 May;100(5). PMC13185584, F7
Pathway figure: Graphical summaries
